Glycan: (GlcNAc)2 (Man)19 (Asn)1
KEGG glycan G13047

## Properties
  Mass: 3487.1 (Asn)
  Composition: (GlcNAc)2 (Man)19 (Asn)1

## Pathways
  Various types of N-glycan biosynthesis (map00513)
  Metabolic pathways (map01100)
